Triacylglycerol (18:1(11Z)/18:1(11Z)/18:1(11Z)) (cpd30583) in ModelSEED biochemistry

Formed in:
- 1,2-Diacyl-sn-glycerol (1,2-di-(11Z)-octadecenoyl, 18:1(11Z)/18:1(11Z)) + (11Z)-octadecenoyl-coa <=> CoA + Triacylglycerol (18:1(11Z)/18:1(11Z)/18:1(11Z)) (rxn34819)
- 1,2-Diacyl-sn-glycerol (1,2-di-(11Z)-octadecenoyl, 18:1(11Z)/18:1(11Z)) + 1-hexadecanoyl,2-(11Z)-octadecenoyl-sn-glycerol 3-phosphate <=> 1-hexadecanoyl-sn-glycerol 3-phosphate + Triacylglycerol (18:1(11Z)/18:1(11Z)/18:1(11Z)) (rxn35050)
- 1,2-Diacyl-sn-glycerol (1,2-di-(11Z)-octadecenoyl, 18:1(11Z)/18:1(11Z)) + 1-(11Z)-octadecenoyl,2-(11Z)-octadecenoyl-sn-glycerol 3-phosphate <=> 1-octadec-11-enoyl-sn-glycerol 3-phosphate + Triacylglycerol (18:1(11Z)/18:1(11Z)/18:1(11Z)) (rxn35051)
- 1,2-Diacyl-sn-glycerol (1,2-di-(11Z)-octadecenoyl, 18:1(11Z)/18:1(11Z)) + 1-(9Z)-octadecenoyl,2-(11Z)-octadecenoyl-sn-glycerol 3-phosphate <=> 1-octadec-9-enoyl-sn-glycerol 3-phosphate + Triacylglycerol (18:1(11Z)/18:1(11Z)/18:1(11Z)) (rxn35052)
Consumed in:
- H2O + Triacylglycerol (18:1(11Z)/18:1(11Z)/18:1(11Z)) <=> H+ + octadecenoate + 1,2-Diacyl-sn-glycerol (1,2-di-(11Z)-octadecenoyl, 18:1(11Z)/18:1(11Z)) (rxn35113)